# Drug Classes
KEGG BRITE hierarchy br08332

[Antibacterial]
DG01480 Penicillin
  D01251 Ampicillin hydrate
  D02119 Ampicillin sodium
  D00229 Amoxicillin
  D00927 Bacampicillin hydrochloride
  D00466 Piperacillin sodium
  D01053 Penicillin G potassium
  D02157 Penicillin G benzathine
  D05408 Penicillin G sodium
  D00497 Penicillin V potassium
  D02137 Dicloxacillin sodium
  D00929 Oxacillin sodium
  D00928 Nafcillin sodium
  D01668 Sultamicillin tosilate hydrate
DG01488 Cephem
  D00263 Cefalexin
  D00906 Cephalexin
  D00907 Cephalothin sodium
  D00905 Cefazolin sodium
  D02226 Cefazolin sodium hydrate
  D02353 Cefadroxil
  D05026 Cefroxadine hydrate
  D00913 Cefoxitin sodium
  D00914 Cefuroxime axetil
  D00915 Cefuroxime sodium
  D00256 Cefaclor
  D02352 Cefaclor
  D02228 Cefotetan disodium
  D01819 Cefotiam hydrochloride
  D00911 Cefmetazole sodium
  D00261 Cefprozil
  D01909 Cefminox sodium hydrate
  D00919 Cefotaxime sodium
  D00921 Ceftazidime
  D00924 Ceftriaxone sodium
  D01739 Cefmenoxime hydrochloride
  D00923 Ceftizoxime sodium
  D07640 Cefixime
  D00920 Cefpodoxime proxetil
  D00917 Cefdinir
  D11571 Cefdinir monohydrate
  D01628 Cefditoren pivoxil
  D01680 Cefcapene pivoxil hydrochloride hydrate
  D01686 Cefteram pivoxil
  D01157 Cefepime hydrochloride
  D02233 Cefozopran hydrochloride
  D08884 Ceftaroline fosamil
  D11013 Cefiderocol sulfate tosylate
DG01459 Oxacephem
  D01473 Flomoxef sodium
  D02198 Moxalactam disodium
DG01458 Carbapenem
  D02222 Meropenem
  D04049 Ertapenem sodium
  D01836 Doripenem hydrate
  D01057 Biapenem
  D09598 Tebipenem pivoxil
DG01580 Glycopeptide antibiotic
  D00926 Vancomycin hydrochloride
  D02142 Teicoplanin
  D06057 Telavancin hydrochloride
  D03640 Dalbavancin
  D05271 Oritavancin diphosphate
DG01447 Aminoglycoside antibiotic
  D01350 Streptomycin sulfate
  D00063 Tobramycin
  D02542 Tobramycin sulfate
  D01063 Gentamicin sulfate
  D00866 Kanamycin sulfate
  D03262 Kanamycin sulfate
  D01618 Neomycin sulfate
  D00865 Amikacin sulfate
  D01753 Dibekacin sulfate
  D01826 Isepamicin sulfate
  D01523 Arbekacin sulfate
  D10655 Plazomicin sulfate
  D00869 Spectinomycin hydrochloride
  D00868 Paromomycin sulfate
DG01197 Tetracycline antibiotic
  D00290 Demeclocycline hydrochloride
  D00307 Doxycycline
  D02129 Doxycycline hyclate
  D01596 Oxytetracycline hydrochloride
  D02122 Tetracycline hydrochloride
  D00850 Minocycline hydrochloride
  D01079 Tigecycline
  D09940 Omadacycline tosylate
  D10421 Eravacycline dihydrochloride
  D10667 Sarecycline hydrochloride
DG01551 Macrolide antibiotic
  D00140 Erythromycin
  D01361 Erythromycin ethylsuccinate
  D02009 Erythromycin lactobionate
  D02184 Erythromycin stearate
  D01710 Roxithromycin
  D00276 Clarithromycin
  D07486 Azithromycin
  D02134 Azithromycin hydrate
  D06390 Azithromycin
  D05908 Spiramycin
  D02420 Acetylspiramycin
  D09394 Fidaxomicin
DG01578 Lincosamide antibiotic
  D00277 Clindamycin
  D01073 Clindamycin phosphate
  D01990 Clindamycin palmitate hydrochloride
  D02132 Clindamycin hydrochloride
  D02346 Lincomycin hydrochloride hydrate
DG01549 Fluoroquinolone
  D00453 Ofloxacin
  D00186 Ciprofloxacin
  D02216 Ciprofloxacin hydrochloride
  D00210 Norfloxacin
  D00873 Lomefloxacin hydrochloride
  D00588 Levofloxacin
  D00874 Moxifloxacin hydrochloride
  D11618 Moxifloxacin hydrochloride monohydrate
  D00589 Gatifloxacin
  D01144 Prulifloxacin
  D05382 Pazufloxacin mesilate
  D02540 Garenoxacin mesylate
  D02475 Sitafloxacin
  D01996 Tosufloxacin tosylate hydrate
  D09331 Delafloxacin meglumine
  D10772 Lascufloxacin hydrochloride
  D01147 Nadifloxacin
  D08872 Besifloxacin hydrochloride

[Antiviral]
DG03107 Anti-HIV agent
  D00413 Zidovudine
  D00353 Lamivudine
  D00891 Abacavir sulfate
  D01982 Tenofovir disoproxil fumarate
  D10605 Tenofovir alafenamide fumarate
  D01199 Emtricitabine
  D00435 Nevirapine
  D00896 Efavirenz
  D04112 Etravirine
  D09720 Rilpivirine
  D09958 Rilpivirine hydrochloride
  D10624 Doravirine
  D00427 Ritonavir
  D00899 Nelfinavir mesylate
  D03835 Fosamprenavir calcium
  D01276 Atazanavir sulfate
  D08605 Tipranavir
  D03656 Darunavir
  D06478 Darunavir ethanolate
  D12637 Darunavir hydrate
  D12752 Darunavir propylene glycolate
  D02498 Lopinavir and ritonavir
  D07133 Raltegravir potassium
  D10113 Dolutegravir sodium
  D10548 Cabotegravir
  D10549 Cabotegravir sodium
  D02499 Enfuvirtide
  D06670 Maraviroc
  D10708 Fostemsavir tromethamine
  D12162 Lenacapavir sodium
  D07507 Zidovudine and lamivudine
  D08775 Abacavir sulfate and lamivudine
  D02297 Emtricitabine and tenofovir disoproxil
  D10838 Abacavir, lamivudine and zidovudine
  D10851 Efavirenz, emtricitabine and tenofovir disoproxil
  D10756 Elvitegravir, cobicistat, emtricitabine and tenofovir disoproxil
  D11392 Efavirenz, lamivudine and tenofovir disoproxil fumarate
  D11395 Lamivudine and tenofovir disoproxil
  D10600 Dolutegravir, abacavir and lamivudine
  D10832 Darunavir and cobicistat
  D10753 Atazanavir and cobicistat
  D10835 Emtricitabine and tenofovir alafenamide
  D10755 Elvitegravir, cobicistat, emtricitabine and tenofovir alafenamide
  D10836 Emtricitabine, rilpivirine and tenofovir alafenamide
  D11039 Bictegravir, emtricitabine and tenofovir alafenamide
  D11282 Dolutegravir sodium and rilpivirine hydrochloride
  D11382 Darunavir, cobicistat, emtricitabine and tenofovir alafenamide
  D11396 Doravirine, lamivudine and tenofovir disoproxil
  D11522 Dolutegravir and lamivudine
DG03198 Anti-HCV agent
  D00423 Ribavirin
  D10366 Sofosbuvir
  D10578 Ledipasvir and sofosbuvir
  D10778 Elbasvir and grazoprevir
  D10827 Sofosbuvir and velpatasvir
  D10900 Sofosbuvir, velpatasvir and voxilaprevir
  D11014 Glecaprevir and pibrentasvir
DG03174 Anti-SARS-CoV-2 agent
  D11472 Remdesivir
  D11943 Molnupiravir
  D12269 Nirmatrelvir and ritonavir
  D12262 Tixagevimab and cilgavimab
  D12014 Sotrovimab
  D12142 Casirivimab and imdevimab
  D12353 Ensitrelvir fumarate
  D12174 Bebtelovimab
  D12876 Pemivibart
DG03029 Anti-influenza virus agent
  D00902 Zanamivir
  D01937 Zanamivir hydrate
  D00900 Oseltamivir phosphate
  D03829 Peramivir
  D09547 Laninamivir octanoate hydrate
  D11021 Baloxavir marboxil
  D09537 Favipiravir
  D00901 Rimantadine hydrochloride
  D00777 Amantadine hydrochloride
DG02840 Anti-herpesvirus agent
  D00222 Acyclovir
  D02764 Acyclovir sodium
  D06298 Vidarabine
  D00333 Ganciclovir
  D04301 Ganciclovir sodium
  D00317 Famciclovir
  D00398 Valacyclovir hydrochloride
  D10518 Valaciclovir hydrochloride hydrate
  D05407 Penciclovir
DG01937 Anti-cytomegalovirus agent
  D00333 Ganciclovir
  D04301 Ganciclovir sodium
  D00273 Cidofovir
  D03256 Valganciclovir hydrochloride
  D02267 Foscarnet sodium hydrate
  D04859 Maribavir
  D10801 Letermovir

[Antifungal]
DG01883 Imidazole antifungal
  D00282 Clotrimazole
  D00416 Miconazole
  D00882 Miconazole nitrate
  D00881 Econazole nitrate
  D01480 Isoconazole nitrate
  D00351 Ketoconazole
  D00886 Sulconazole nitrate
  D01775 Bifonazole
  D00885 Oxiconazole nitrate
  D08510 Sertaconazole nitrate
  D01980 Luliconazole
  D01620 Neticonazole hydrochloride
  D01092 Lanoconazole
  D00880 Butoconazole nitrate
DG01523 Triazole antifungal
  D00322 Fluconazole
  D01429 Fosfluconazole
  D00350 Itraconazole
  D00578 Voriconazole
  D02555 Posaconazole
  D11785 Oteseconazole
  D10021 Efinaconazole
  D10762 Fosravuconazole L-lysine ethanolate
  D00888 Terconazole

[Antineoplastic]
DG03161 BCR-ABL inhibitor
  D01441 Imatinib mesylate
  D03658 Dasatinib
  D06414 Dasatinib
  D06413 Nilotinib hydrochloride hydrate
  D09728 Bosutinib hydrate
  D09951 Ponatinib hydrochloride
  D11404 Asciminib hydrochloride
DG03162 EGFR inhibitor
  D01977 Gefitinib
  D04023 Erlotinib hydrochloride
  D09733 Afatinib dimaleate
  D10766 Osimertinib mesylate
  D10514 Dacomitinib
  D03455 Cetuximab
  D05350 Panitumumab
  D10018 Necitumumab
  D11894 Amivantamab
DG03159 BRAF inhibitor
  D09996 Vemurafenib
  D10104 Dabrafenib mesylate
  D11053 Encorafenib
DG03136 ALK inhibitor
  D09731 Crizotinib
  D10551 Ceritinib
  D10450 Alectinib hydrochloride
  D10866 Brigatinib
  D11012 Lorlatinib
DG03137 MEK inhibitor
  D10176 Trametinib dimethyl sulfoxide
  D10615 Cobimetinib fumarate
  D10604 Binimetinib
  D10024 Selumetinib sulfate
DG03138 CDK inhibitor
  D10372 Palbociclib
  D10979 Ribociclib succinate
  D10688 Abemaciclib
DG01597 mTOR inhibitor
  D06068 Temsirolimus
  D02714 Everolimus
  D00753 Sirolimus
DG03158 HER2 inhibitor
  D04024 Lapatinib ditosylate
  D10898 Neratinib maleate
  D11141 Tucatinib
  D03257 Trastuzumab
  D11560 Trastuzumab and hyaluronidase
  D05446 Pertuzumab
  D09980 Trastuzumab emtansine
  D11529 Trastuzumab deruxtecan
  D10446 Margetuximab
DG02022 BTK inhibitor
  D10223 Ibrutinib
  D10893 Acalabrutinib
  D12704 Acalabrutinib maleate hydrate
  D11422 Zanubrutinib
  D12050 Pirtobrutinib
  D11070 Tirabrutinib hydrochloride
DG02942 PARP inhibitor
  D09730 Olaparib
  D11895 Niraparib tosylate
  D10982 Rucaparib camsylate
  D10733 Talazoparib tosylate
DG02938 Immune checkpoint inhibitor
  D10316 Nivolumab
  D10574 Pembrolizumab
  D10808 Durvalumab
  D10817 Avelumab
  D10773 Atezolizumab
  D11108 Cemiplimab
  D11366 Dostarlimab
  D11487 Tislelizumab
  D11827 Retifanlimab
  D12202 Toripalimab
  D04603 Ipilimumab
  D06657 Tremelimumab
  D12334 Nivolumab and relatlimab
DG01596 Aromatase inhibitor
  D00960 Anastrozole
  D00964 Letrozole
  D00963 Exemestane
DG01585 Estrogen receptor antagonist
  D00966 Tamoxifen citrate
  D00967 Toremifene citrate
  D01161 Fulvestrant
  D11672 Elacestrant hydrochloride
DG01591 Androgen receptor antagonist
  D00586 Flutamide
  D00965 Nilutamide
  D00961 Bicalutamide
  D10218 Enzalutamide
  D11040 Apalutamide
  D11045 Darolutamide
  D09701 Abiraterone acetate
  D11451 Clascoterone
  D01299 Chlormadinone acetate
DG02018 Antimetabolite
  D00142 Methotrexate
  D02115 Methotrexate sodium
  D05589 Pralatrexate
  D07472 Pemetrexed
  D03828 Pemetrexed disodium
  D06503 Pemetrexed sodium hydrate
  D10596 Pemetrexed sodium hemipentahydrate
  D11352 Pemetrexed tromethamine
  D01907 Fludarabine phosphate
  D03546 Clofarabine
  D05134 Nelarabine
  D00168 Cytarabine
  D03046 Cytarabine ocfosfate hydrate
  D01155 Gemcitabine hydrochloride
  D03665 Decitabine
  D01633 Enocitabine
  D00584 Fluorouracil
  D01223 Capecitabine
  D04197 Floxuridine
  D01309 Doxifluridine
  D00161 Mercaptopurine
  D06109 Thioguanine
  D01370 Cladribine
  D00155 Pentostatin

[Immunological agent]
DG02020 JAK inhibitor
  D09960 Ruxolitinib phosphate
  D11296 Fedratinib hydrochloride
  D11768 Pacritinib
  D10889 Momelotinib hydrochloride hydrate
  D09783 Tofacitinib citrate
  D10308 Baricitinib
  D11048 Upadacitinib hydrate
  D11106 Filgotinib maleate
  D10721 Peficitinib hydrobromide
  D11970 Ritlecitinib tosylate
  D11400 Abrocitinib
  D11046 Delgocitinib
DG01936 TNF inhibitor
  D00742 Etanercept
  D02598 Infliximab
  D02597 Adalimumab
  D03441 Certolizumab pegol
  D04358 Golimumab
  D04687 Lenalidomide
  D09813 Lenalidomide hydrate
  D09944 Ozoralizumab
DG02019 Interleukin inhibitor
  D03058 Basiliximab
  D02934 Anakinra
  D06635 Rilonacept
  D09214 Ustekinumab
  D02596 Tocilizumab
  D09315 Canakinumab
  D09967 Secukinumab
  D09669 Siltuximab
  D10061 Brodalumab
  D10071 Ixekizumab
  D10161 Sarilumab
  D10438 Guselkumab
  D10400 Tildrakizumab
  D11052 Risankizumab
  D11079 Satralizumab
  D11550 Bimekizumab
  D12066 Spesolimab
  D11123 Mirikizumab
  D09190 Anti-human thymocyte immunoglobulin, rabbit
  D01583 Pirfenidone
  D08985 Reslizumab
  D04923 Mepolizumab
  D09874 Benralizumab
  D10354 Dupilumab
  D09979 Tralokinumab
  D09633 Lebrikizumab
  D11080 Nemolizumab
DG03129 Calcineurin inhibitor
  D00184 Cyclosporine
  D00107 Tacrolimus
  D09033 Voclosporin
  D05480 Pimecrolimus
DG01752 Interferone
  D03305 Interferon alfa (NAMALWA)
  D00746 Interferon beta-1b
  D03304 Interferon beta
  D04554 Interferon beta-1a
  D00747 Interferon gamma-1b
  D03357 Interferon gamma-1a
  D02747 Peginterferon alfa-2a
  D10483 Peginterferon beta-1a
  D11027 Ropeginterferon alfa-2b
DG01753 Colony stimulating factor
  D03235 Filgrastim
  D03247 Lenograstim
  D06889 Pegfilgrastim
  D11986 Efbemalenograstim alfa
  D11188 Eflapegrastim
  D05803 Sargramostim

[Antidiabetic agent]
DG01636 Insulin preparation
  D03230 Insulin human
  D04547 Insulin, isophane
  D08080 Insulin injection, biphasic isophane
  D04477 Insulin lispro
  D04475 Insulin aspart
  D04540 Insulin glulisine
  D03250 Insulin glargine
  D04539 Insulin detemir
  D09727 Insulin degludec
  D12358 Insulin icodec
  D10570 Insulin degludec and insulin aspart (genetical recombination)
  D11034 Insulin glargine and lixisenatide
  D11567 Insulin degludec and liraglutide
DG01684 Biguanide antidiabetic
  D00944 Metformin hydrochloride
  D02206 Buformin hydrochloride
DG01683 Thiazolidinedione
  D00945 Pioglitazone hydrochloride
DG01734 Sulfonylurea
  D00336 Glyburide
  D00335 Glipizide
  D01599 Gliclazide
  D00593 Glimepiride
  D00219 Acetohexamide
  D01799 Glyclopyramide
DG01735 Glinide
  D00594 Repaglinide
  D01111 Nateglinide
  D01854 Mitiglinide calcium hydrate
DG01601 DPP-4 inhibitor
  D08516 Sitagliptin
  D06645 Sitagliptin phosphate
  D07080 Vildagliptin
  D09753 Saxagliptin hydrate
  D10262 Saxagliptin hydrochloride
  D06553 Alogliptin benzoate
  D09566 Linagliptin
  D09756 Teneligliptin hydrobromide hydrate
  D10179 Trelagliptin succinate
  D09780 Anagliptin
  D10317 Omarigliptin
DG01493 GLP-1 receptor agonist
  D04121 Exenatide
  D06404 Liraglutide
  D09729 Lixisenatide
  D09889 Dulaglutide
  D10025 Semaglutide
  D11360 Tirzepatide
DG01663 alpha-Glucosidase inhibitor
  D00216 Acarbose
  D00625 Miglitol
  D01665 Voglibose
DG01794 SGLT2 inhibitor
  D09763 Dapagliflozin propanediol
  D09592 Canagliflozin
  D10459 Empagliflozin
  D11043 Ertugliflozin pidolate
  D10200 Ipragliflozin L-proline
  D10669 Sotagliflozin
  D10195 Luseogliflozin hydrate
  D09978 Tofogliflozin
  D10865 Bexagliflozin
DG02044 Hypoglycemic agent
  D00944 Metformin hydrochloride
  D02206 Buformin hydrochloride
  D00945 Pioglitazone hydrochloride
  D00336 Glyburide
  D00335 Glipizide
  D01599 Gliclazide
  D00593 Glimepiride
  D00219 Acetohexamide
  D01799 Glyclopyramide
  D00594 Repaglinide
  D01111 Nateglinide
  D01854 Mitiglinide calcium hydrate
  D11807 Imeglimin hydrochloride
  D08516 Sitagliptin
  D06645 Sitagliptin phosphate
  D07080 Vildagliptin
  D09753 Saxagliptin hydrate
  D10262 Saxagliptin hydrochloride
  D06553 Alogliptin benzoate
  D09566 Linagliptin
  D09756 Teneligliptin hydrobromide hydrate
  D10179 Trelagliptin succinate
  D09780 Anagliptin
  D10317 Omarigliptin
  D04121 Exenatide
  D06404 Liraglutide
  D09729 Lixisenatide
  D09889 Dulaglutide
  D10025 Semaglutide
  D11360 Tirzepatide
  D00216 Acarbose
  D00625 Miglitol
  D01665 Voglibose
  D09763 Dapagliflozin propanediol
  D09592 Canagliflozin
  D10459 Empagliflozin
  D11043 Ertugliflozin pidolate
  D10200 Ipragliflozin L-proline
  D10669 Sotagliflozin
  D10195 Luseogliflozin hydrate
  D09978 Tofogliflozin
  D10865 Bexagliflozin
  D05595 Pramlintide acetate
  D09744 Pioglitazone hydrochloride and metformin hydrochloride
  D10265 Glipizide and metformin hydrochloride
  D10266 Glyburide and metformin hydrochloride
  D10261 Metformin hydrochloride and sitagliptin phosphate
  D10743 Vildagliptin and metformin hydrochloride
  D10263 Metformin hydrochloride and saxagliptin hydrochloride
  D10264 Linagliptin and metformin hydrochloride
  D10253 Alogliptin benzoate and metformin hydrochloride
  D11109 Anagliptin and Metformin hydrochloride
  D10586 Dapagliflozin and metformin
  D10587 Canagliflozin and metformin
  D10752 Empagliflozin and metformin
  D11067 Ertugliflozin and metformin
  D09848 Pioglitazone hydrochloride and glimepiride tablets
  D10159 Alogliptin benzoate and pioglitazone hydrochloride
  D10160 Mitiglinide calcium hydrate and voglibose
  D10588 Empagliflozin and linagliptin
  D10826 Saxagliptin and dapagliflozin
  D11066 Ertugliflozin and sitagliptin
  D10897 Teneligliptin and canagliflozin
  D11064 Sitagliptin and ipragliflozin
  D11856 Empagliflozin, linagliptin and metformin hydrochloride

[Cardiovascular agent]
DG01501 Angiotensin-converting enzyme inhibitor
  D00251 Captopril
  D00621 Enalapril maleate
  D00362 Lisinopril
  D00624 Perindopril erbumine
  D00421 Ramipril
  D00459 Quinapril hydrochloride
  D00620 Benazepril hydrochloride
  D00622 Fosinopril sodium
  D00383 Trandolapril
  D01667 Delapril hydrochloride
  D00623 Moexipril hydrochloride
  D01119 Temocapril hydrochloride
  D01549 Imidapril hydrochloride
  D01900 Alacepril
  D03769 Enalaprilat
DG01495 Angiotensin II receptor antagonist
  D00357 Losartan potassium
  D00400 Valsartan
  D00523 Irbesartan
  D00626 Candesartan cilexetil
  D00627 Telmisartan
  D01204 Olmesartan medoxomil
  D08864 Azilsartan
  D08865 Azilsartan kamedoxomil
DG02992 Thiazide related diuretic
  D00272 Chlorthalidone
  D01877 Mefruside
  D00431 Metolazone
  D00345 Indapamide
DG01676 Aldosterone antagonist
  D00443 Spironolactone
  D01943 Canrenoate potassium
  D01115 Eplerenone
  D10633 Finerenone
  D03917 Drospirenone
  D10892 Esaxerenone
DG01928 Dihydropyridine calcium channel blocker
  D00615 Amlodipine besylate
  D11881 Amlodipine benzoate
  D00319 Felodipine
  D00349 Isradipine
  D00617 Nicardipine hydrochloride
  D00437 Nifedipine
  D00438 Nimodipine
  D00618 Nisoldipine
  D00629 Nitrendipine
  D01908 Nilvadipine
  D01553 Manidipine hydrochloride
  D01104 Barnidipine hydrochloride
  D01173 Cilnidipine
  D02045 Benidipine hydrochloride
  D08892 Clevidipine
  D01604 Efonidipine hydrochloride ethanolate
  D01145 Azelnidipine
DG03231 Antihypertensive
  D00251 Captopril
  D00621 Enalapril maleate
  D00362 Lisinopril
  D00624 Perindopril erbumine
  D00421 Ramipril
  D00459 Quinapril hydrochloride
  D00620 Benazepril hydrochloride
  D00622 Fosinopril sodium
  D00383 Trandolapril
  D01667 Delapril hydrochloride
  D00623 Moexipril hydrochloride
  D01119 Temocapril hydrochloride
  D01549 Imidapril hydrochloride
  D01900 Alacepril
  D03769 Enalaprilat
  D00357 Losartan potassium
  D00400 Valsartan
  D00523 Irbesartan
  D00626 Candesartan cilexetil
  D00627 Telmisartan
  D01204 Olmesartan medoxomil
  D08864 Azilsartan
  D08865 Azilsartan kamedoxomil
  D06412 Aliskiren fumarate
  D00340 Hydrochlorothiazide
  D00519 Chlorothiazide
  D03471 Chlorothiazide sodium
  D00658 Trichlormethiazide
  D01246 Benzylhydrochlorothiazide
  D00272 Chlorthalidone
  D01877 Mefruside
  D00431 Metolazone
  D00345 Indapamide
  D00443 Spironolactone
  D01943 Canrenoate potassium
  D01115 Eplerenone
  D10633 Finerenone
  D03917 Drospirenone
  D10892 Esaxerenone
  D00386 Triamterene
  D00615 Amlodipine besylate
  D11881 Amlodipine benzoate
  D00319 Felodipine
  D00349 Isradipine
  D00617 Nicardipine hydrochloride
  D00437 Nifedipine
  D00438 Nimodipine
  D00618 Nisoldipine
  D00629 Nitrendipine
  D01908 Nilvadipine
  D01553 Manidipine hydrochloride
  D01104 Barnidipine hydrochloride
  D01173 Cilnidipine
  D02045 Benidipine hydrochloride
  D08892 Clevidipine
  D01604 Efonidipine hydrochloride ethanolate
  D01145 Azelnidipine
  D00616 Diltiazem hydrochloride
  D00405 Methyldopa
  D00281 Clonidine
  D00604 Clonidine hydrochloride
  D00605 Guanabenz acetate
  D01302 Hydralazine hydrochloride
  D00515 Nitroglycerin
  D00614 Sodium nitroprusside
  D00601 Metoprolol tartrate
  D00635 Metoprolol succinate
  D00235 Atenolol
  D00598 Betaxolol hydrochloride
  D02342 Bisoprolol
  D00634 Bisoprolol fumarate
  D01741 Celiprolol hydrochloride
  D05127 Nebivolol
  D06622 Nebivolol hydrochloride
  D00513 Pindolol
  D00483 Propranolol hydrochloride
  D00432 Nadolol
  D00599 Carteolol hydrochloride
  D00600 Labetalol hydrochloride
  D00255 Carvedilol
  D03415 Carvedilol phosphate
  D01369 Bevantolol hydrochloride
  D01469 Amosulalol hydrochloride
  D01830 Arotinolol hydrochloride
  D01691 Nipradilol
  D00609 Prazosin hydrochloride
  D00608 Doxazosin mesylate
  D01333 Urapidil
  D00610 Terazosin hydrochloride
  D11585 Terazosin hydrochloride anhydrous
  D01887 Bunazosin hydrochloride
  D00509 Phentolamine mesylate
  D10276 Captopril and hydrochlorothiazide
  D10277 Enalapril maleate and hydrochlorothiazide
  D10268 Hydrochlorothiazide and lisinopril
  D10278 Quinapril hydrochloride and hydrochlorothiazide
  D10279 Benazepril hydrochloride and hydrochlorothiazide
  D10280 Fosinopril and hydrochlorothiazide
  D10282 Trandolapril and verapamil hydrochloride
  D07895 Losartan potassium and hydrochlorothiazide
  D09197 Valsartan and hydrochlorothiazide
  D10249 Irbesartan and hydrochlorothiazide
  D10480 Irbesartan and trichlormethiazide
  D09196 Candesartan cilexetil and hydrochlorothiazide
  D09219 Telmisartan and hydrochlorothiazide
  D10284 Olmesartan medoxomil and hydrochlorothiazide
  D10589 Azilsartan medoxomil and chlorthalidone
  D09745 Valsartan and amlodipine besilate
  D10285 Amlodipine besylate and olmesartan medoxomil
  D09743 Telmisartan and amlodipine besilate
  D10243 Irbesartan and amlodipine besilate
  D07569 Candesartan cilexetil and anmlodipine besylate
  D09594 Olmesartan medoxomil and azelnidipine
  D10524 Azilsartan and amlodipine besilate
  D10525 Valsartan and cilnidipine
  D10286 Amlodipine, valsartan and hydrochlorothiazide
  D10288 Olmesartan medoxomil, amlodipine besylate and hydrochlorothiazide
  D10226 Sacubitril valsartan sodium hydrate
  D10805 Telmisartan, amlodipine and hydrochlorothiazide
DG01653 Antiarrhythmics
  D00642 Quinidine gluconate
  D02272 Quinidine sulfate
  D00477 Procainamide hydrochloride
  D00303 Disopyramide
  D00637 Disopyramide phosphate
  D01455 Cifenline succinate
  D01785 Pirmenol hydrochloride hydrate
  D00358 Lidocaine
  D02086 Lidocaine hydrochloride
  D08127 Lidocaine hydrochloride monohydrate
  D00639 Mexiletine hydrochloride
  D01326 Aprindine hydrochloride
  D00640 Propafenone hydrochloride
  D00638 Flecainide acetate
  D01554 Pilsicainide hydrochloride hydrate
  D00636 Amiodarone hydrochloride
  D00647 Dofetilide
  D00648 Ibutilide fumarate
  D03914 Dronedarone hydrochloride
  D01026 Sotalol hydrochloride
  D01856 Nifekalant hydrochloride
  D00513 Pindolol
  D00483 Propranolol hydrochloride
  D00432 Nadolol
  D00599 Carteolol hydrochloride
  D00601 Metoprolol tartrate
  D00635 Metoprolol succinate
  D00235 Atenolol
  D00597 Acebutolol hydrochloride
  D02342 Bisoprolol
  D00634 Bisoprolol fumarate
  D00644 Esmolol hydrochloride
  D01847 Landiolol hydrochloride
  D01504 Bufetolol hydrochloride
  D01830 Arotinolol hydrochloride
  D00619 Verapamil hydrochloride
  D00631 Bepridil hydrochloride
  D00298 Digoxin
  D01240 Deslanoside
  D02587 Metildigoxin
  D00616 Diltiazem hydrochloride
DG01946 Hypolipidemic agent
  D00434 Simvastatin
  D00359 Lovastatin
  D00893 Pravastatin sodium
  D00892 Fluvastatin sodium
  D07474 Atorvastatin
  D02258 Atorvastatin calcium
  D11095 Atorvastatin calcium propylene glycol solvate
  D01915 Rosuvastatin calcium
  D01862 Pitavastatin calcium
  D10568 Pitavastatin calcium hydrate
  D11092 Pitavastatin magnesium
  D02690 Cholestyramine resin
  D02113 Colestipol hydrochloride
  D03582 Colesevelam hydrochloride
  D01934 Colestilan chloride
  D10557 Evolocumab
  D10335 Alirocumab
  D12293 Inclisiran sodium
  D00279 Clofibrate
  D01366 Bezafibrate
  D00334 Gemfibrozil
  D00565 Fenofibrate
  D08890 Choline fenofibrate
  D10711 Pemafibrate
  D00476 Probucol
  D05255 Omega-3-acid ethyl esters
  D01966 Ezetimibe
  D09638 Lomitapide mesylate
  D10691 Bempedoic acid
  D10385 Ezetimibe and atorvastatin
  D08488 Amlodipine besilate and atorvastatin calcium
  D04267 Polyenephosphatidyl choline
  D01234 Pantethine
  D01530 Tocopherol nicotinate
  D01913 Riboflavin butyrate
  D03343 Dextran sulfate sodium sulfur 5
  D01291 Nicomol
  D01892 Icosapent ethyl
  D04268 Elastase ES
  D01221 gamma Oryzanol
  D11520 Ezetimibe and rosuvastatin
  D12438 Pitavastatin calcium and ezetimibe

[Anticoagulant]
DG03320 Direct oral anticoagulant (DOAC)
  D07082 Dabigatran etexilate mesylate
  D07086 Rivaroxaban
  D03213 Apixaban
  D09546 Edoxaban tosilate hydrate

[Neuropsychiatric agent]
DG01730 Non-selective monoamine reuptake inhibitor
  D00812 Desipramine hydrochloride
  D00815 Imipramine hydrochloride
  D08071 Imipramine pamoate
  D00811 Clomipramine hydrochloride
  D02408 Trimipramine maleate
  D01285 Lofepramine hydrochloride
  D00809 Amitriptyline hydrochloride
  D00816 Nortriptyline hydrochloride
  D00484 Protriptyline hydrochloride
  D00814 Doxepin hydrochloride
  D01546 Dothiepin hydrochloride
  D00228 Amoxapine
  D00818 Maprotiline hydrochloride
DG01659 Selective serotonin reuptake inhibitor (SSRI)
  D00823 Fluoxetine hydrochloride
  D00822 Citalopram hydrobromide
  D02260 Paroxetine hydrochloride hemihydrate
  D05374 Paroxetine hydrochloride
  D05375 Paroxetine mesylate
  D00825 Sertraline hydrochloride
  D00824 Fluvoxamine maleate
  D02567 Escitalopram oxalate
DG03202 Hypnotic
  D01372 Zopiclone
  D00706 Zolpidem tartrate
  D00530 Zaleplon
  D02624 Eszopiclone
  D00695 Flurazepam hydrochloride
  D01408 Flurazepam hydrochloride
  D00531 Nitrazepam
  D01230 Flunitrazepam
  D00311 Estazolam
  D00387 Triazolam
  D01657 Lormetazepam
  D00370 Temazepam
  D01744 Brotizolam
  D00457 Quazepam
  D01514 Etizolam
  D01758 Haloxazolam
  D01564 Rilmazafone hydrochloride hydrate
  D02689 Ramelteon
  D10082 Suvorexant
  D11022 Lemborexant
DG01967 Antiparkinson agent
  D00059 Levodopa
  D00780 Bromocriptine mesylate
  D00502 Pergolide mesylate
  D00784 Ropinirole hydrochloride
  D00559 Pramipexole dihydrochloride
  D00987 Cabergoline
  D02004 Apomorphine hydrochloride
  D05768 Rotigotine
  D00558 Carbidopa
  D01277 Droxidopa
  D10293 Carbidopa, levodopa and entacapone
  D00786 Tolcapone
  D00781 Entacapone
  D10825 Opicapone
  D00253 Carbidopa hydrate and levodopa
  D02135 Levodopa and benserazide hydrochloride
  D00777 Amantadine hydrochloride
  D03731 Selegiline
  D00785 Selegiline hydrochloride
  D02562 Rasagiline mesylate
  D10191 Safinamide mesylate
  D00787 Trihexyphenidyl hydrochloride
  D02246 Biperiden hydrochloride
  D02247 Biperiden lactate
  D01231 Piroheptine hydrochloride
  D04641 Istradefylline
DG01968 Antidementia agent
  D07869 Donepezil
  D00670 Donepezil hydrochloride
  D03822 Rivastigmine
  D02558 Rivastigmine tartrate
  D02173 Galantamine hydrobromide
  D04905 Memantine hydrochloride
  D10541 Aducanumab
  D11678 Lecanemab
  D11500 Donanemab
  D12931 Benzgalantamine gluconate
  D11387 Memantine and donepezil
DG03199 Antiepileptic agent
  D00252 Carbamazepine
  D00533 Oxcarbazepine
  D05775 Rufinamide
  D09612 Eslicarbazepine acetate
  D00354 Lamotrigine
  D00538 Zonisamide
  D07299 Lacosamide
  D00709 Levetiracetam
  D08879 Brivaracetam
  D00537 Topiramate
  D10780 Perampanel hydrate
  D00708 Ethotoin
  D00512 Phenytoin
  D02103 Phenytoin sodium
  D02096 Fosphenytoin sodium
  D07595 Fosphenytoin sodium hydrate
  D00058 gamma-Aminobutyric acid
  D00535 Vigabatrin
  D02097 Tiagabine hydrochloride
  D00332 Gabapentin
  D09539 Gabapentin enacarbil
  D02716 Pregabalin
  D00399 Valproic acid
  D00304 Divalproex sodium
  D00710 Valproate sodium
  D00506 Phenobarbital
  D00701 Phenobarbital sodium
  D00474 Primidone
  D00280 Clonazepam
  D01253 Clobazam
  D00531 Nitrazepam
  D00550 Midazolam
  D00696 Midazolam hydrochloride
  D00293 Diazepam
  D00365 Lorazepam
  D00392 Trimethadione
  D00539 Ethosuximide
  D00404 Methsuximide
  D01787 Sulthiame
  D05928 Stiripentol
  D01409 Acetylpheneturide
  D01731 Potassium bromide
  D02055 Sodium bromide
  D07583 Phenytoin and phenobarbital

[Anti-allergic agent]
DG01482 Histamine receptor H1 antagonist
  D00480 Promethazine hydrochloride
  D03290 Promethazine methylenedisalicylate
  D08768 Promethazine hibenzate
  D00666 Clemastine fumarate
  D00300 Diphenhydramine
  D00669 Diphenhydramine hydrochloride
  D00520 Dimenhydrinate
  D01717 Levocabastine hydrochloride
  D00659 Azelastine hydrochloride
  D01192 Olopatadine hydrochloride
  D01336 Carbinoxamine maleate
  D00668 Dexchlorpheniramine maleate
  D00665 Chlorpheniramine maleate
  D02245 Trimeprazine tartrate
  D01324 Mequitazine
  D01317 Meclizine hydrochloride
  D01773 Oxatomide
  D00664 Cetirizine hydrochloride
  D08118 Levocetirizine dihydrochloride
  D02234 Cyproheptadine hydrochloride
  D00364 Loratadine
  D01332 Ketotifen fumarate
  D01478 Ebastine
  D01713 Epinastine hydrochloride
  D00671 Fexofenadine hydrochloride
  D03693 Desloratadine
  D08497 Rupatadine fumarate
  D09570 Bilastine
  D02249 Emedastine difumarate
  D06552 Alcaftadine
  D01902 Fonazine mesylate
  D00789 Chlorpromazine hydrochloride
  D04034 Chlorpromazine phenolphthalinate
  D00454 Olanzapine
  D06623 Olanzapine pamoate
  D00458 Quetiapine fumarate
  D00672 Hydroxyzine hydrochloride
  D01096 Hydroxyzine pamoate
  D01654 Bepotastine besylate

[Anti-inflammatory]
DG01955 Corticosteroid
  D00407 Methylprednisolone
  D00751 Methylprednisolone sodium succinate
  D00979 Methylprednisolone acetate
  D00088 Hydrocortisone
  D00165 Hydrocortisone acetate
  D00977 Hydrocortisone sodium phosphate
  D00978 Hydrocortisone sodium succinate
  D01619 Hydrocortisone butyrate
  D01886 Hydrocortisone probutate
  D02288 Hydrocortisone valerate
  D00472 Prednisolone
  D00980 Prednisolone acetate
  D00981 Prednisolone sodium phosphate
  D01239 Prednisolone sodium succinate
  D03301 Prednisolone valerate acetate
  D01273 Clobetasone butyrate
  D01367 Fluorometholone
  D04221 Fluorometholone acetate
  D03696 Desonide
  D00385 Triamcinolone
  D00983 Triamcinolone acetonide
  D01820 Alclometasone dipropionate
  D00292 Dexamethasone
  D00975 Dexamethasone sodium phosphate
  D01510 Dexamethasone metasulfobenzoate sodium
  D01615 Dexamethasone palmitate
  D01632 Dexamethasone dipropionate
  D01948 Dexamethasone valerate
  D07073 Dexamethasone cipecilate
  D02287 Clocortolone pivalate
  D00244 Betamethasone
  D00972 Betamethasone sodium phosphate
  D01357 Betamethasone valerate
  D01637 Betamethasone dipropionate
  D02032 Betamethasone butyrate propionate
  D03697 Desoximetasone
  D01825 Fluocinolone acetonide
  D01764 Diflucortolone valerate
  D00328 Flurandrenolide
  D00325 Fluocinonide
  D00246 Budesonide
  D01327 Diflorasone diacetate
  D01387 Amcinonide
  D00690 Mometasone furoate
  D03325 Mometasone furoate hydrate
  D00689 Beclomethasone dipropionate
  D11572 Beclomethasone dipropionate monohydrate
  D01708 Fluticasone propionate
  D06315 Fluticasone furoate
  D05601 Prednicarbate
  D01266 Difluprednate
  D04409 Halobetasol propionate
  D01272 Clobetasol propionate
  D01308 Halcinonide
  D00473 Prednisone
  D00973 Cortisone acetate
  D03671 Deflazacort
  D11000 Vamorolone
  D00324 Flunisolide
  D01703 Ciclesonide
  D01689 Loteprednol etabonate
  D01434 Deprodone propionate
  D00986 Fludrocortisone acetate
DG01504 Nonsteroidal anti-inflammatory drug (NSAID)
  D01762 Dipyrone
  D00903 Diclofenac potassium
  D00904 Diclofenac sodium
  D07818 Diclofenac epolamine
  D01675 Felbinac
  D03163 Bromfenac sodium
  D00141 Indomethacin
  D01565 Indometacin farnesil
  D02110 Indomethacin sodium
  D01582 Acemetacin
  D01765 Proglumetacin maleate
  D00120 Sulindac
  D00158 Tolmetin sodium
  D00315 Etodolac
  D00813 Ketorolac tromethamine
  D01594 Bendazac
  D05143 Nepafenac
  D00127 Piroxicam
  D01866 Lornoxicam
  D00969 Meloxicam
  D00126 Ibuprofen
  D01122 Ibuprofen piconol
  D06606 Ibuprofen lysine
  D00118 Naproxen
  D00970 Naproxen sodium
  D00132 Ketoprofen
  D00968 Fenoprofen calcium
  D00330 Flurbiprofen
  D01475 Flurbiprofen axetil
  D02290 Flurbiprofen sodium
  D00463 Oxaprozin
  D01709 Loxoprofen sodium hydrate
  D01578 Pranoprofen
  D01547 Zaltoprofen
  D00151 Mefenamic acid
  D01823 Ufenamate
  D03254 Flufenamate aluminum
  D00169 Meclofenamate sodium
  D00567 Celecoxib
  D00315 Etodolac
  D01866 Lornoxicam
  D00969 Meloxicam
  D00425 Nabumetone
  D01547 Zaltoprofen
  D00109 Aspirin
  D00566 Sodium salicylate
  D01466 Ethenzamide
  D00130 Diflunisal
  D00448 Sulfasalazine
  D00377 Mesalamine
  D00727 Olsalazine sodium
  D02715 Balsalazide disodium
  D01087 Methyl salicylate
  D01037 1,4-Dimethyl-7-isopropylazulene
  D02075 Sodium gualenate
  D02706 Sodium gualenate hydrate
  D01341 Tiaramide hydrochloride
  D01661 Bucolome

[Antirheumatic agent]
DG01985 Disease modifying anti-rheumatic drug (DMARD)
  D00992 Gold sodium thiomalate
  D00237 Auranofin
  D00496 Penicillamine
  D01809 Bucillamine
  D01146 Iguratimod
  D00448 Sulfasalazine
  D01395 Actarit
  D00749 Leflunomide
  D00107 Tacrolimus
  D00238 Azathioprine
  D03033 Azathioprine sodium
  D00142 Methotrexate
  D02115 Methotrexate sodium
  D01392 Mizoribine
  D09960 Ruxolitinib phosphate
  D11296 Fedratinib hydrochloride
  D11768 Pacritinib
  D10889 Momelotinib hydrochloride hydrate
  D09783 Tofacitinib citrate
  D10308 Baricitinib
  D11048 Upadacitinib hydrate
  D11106 Filgotinib maleate
  D10721 Peficitinib hydrobromide
  D11970 Ritlecitinib tosylate
  D11400 Abrocitinib
  D11046 Delgocitinib
  D03203 Abatacept
  D00742 Etanercept
  D02598 Infliximab
  D02597 Adalimumab
  D03441 Certolizumab pegol
  D04358 Golimumab
  D04687 Lenalidomide
  D09813 Lenalidomide hydrate
  D09944 Ozoralizumab
  D02596 Tocilizumab
  D10161 Sarilumab
  D03684 Denosumab

[Gastrointestinal agent]
DG01481 Histamine receptor H2 antagonist
  D00295 Cimetidine
  D03503 Cimetidine hydrochloride
  D00673 Ranitidine hydrochloride
  D00318 Famotidine
  D00440 Nizatidine
  D01467 Roxatidine acetate hydrochloride
  D01131 Lafutidine
DG01646 Proton pump inhibitor (PPI)
  D00455 Omeprazole
  D05261 Omeprazole sodium injection
  D05259 Omeprazole magnesium
  D02593 Pantoprazole sodium
  D00355 Lansoprazole
  D00724 Rabeprazole sodium
  D01984 Esomeprazole magnesium
  D04056 Esomeprazole sodium
  D10120 Esomeprazole strontium
  D11114 Esomeprazole magnesium dihydrate
  D08903 Dexlansoprazole
  D12816 Dexlansoprazole sesquihydrate
  D10466 Vonoprazan fumarate
DG01770 Laxative
  D00245 Bisacodyl
  D06462 Castor oil
  D03418 Aromatic castor oil
  D02171 Sennosides
  D04396 Cascara sagrada
  D01612 Sodium picosulfate hydrate
  D03306 Calcium polycarbophil
  D01446 Magnesium carbonate
  D01167 Magnesium oxide
  D01108 Magnesium sulfate
  D00352 Lactulose
  D00028 Glycerin
  D06618 Methylnaltrexone bromide
  D02878 Alvimopan
  D10375 Naloxegol oxalate
  D10478 Naldemedine tosylate
  D04790 Lubiprostone
  D09355 Linaclotide
  D10152 Prucalopride succinate
  D01544 Carboxymethylcellulose sodium

[Endocrine and hormonal agent]
DG01986 Estrogen
  D00554 Ethinyl estradiol
  D00105 Estradiol
  D01413 Estradiol valerate
  D04061 Estradiol acetate
  D04063 Estradiol cypionate
  D07918 Estradiol hemihydrate
  D00185 Estriol
  D04070 Estrogens, conjugated
  D04071 Estrogens, esterified
DG02004 Progesterone
  D00182 Norethindrone
  D00953 Norethindrone acetate
  D00950 Levonorgestrel
  D00952 Megestrol acetate
  D00951 Medroxyprogesterone acetate
  D04104 Etonogestrel
  D01159 Gestonorone caproate
  D00949 Hydroxyprogesterone caproate
  D00066 Progesterone
  D01217 Dydrogesterone
  D01299 Chlormadinone acetate
  D03799 Dienogest
DG01584 Estrogen receptor agonist
  D00554 Ethinyl estradiol
  D00105 Estradiol
  D01413 Estradiol valerate
  D04061 Estradiol acetate
  D04063 Estradiol cypionate
  D07918 Estradiol hemihydrate
  D00185 Estriol
  D04070 Estrogens, conjugated
  D04071 Estrogens, esterified

[Musculo-skeletal system agent]
DG03232 Osteoporosis agent
  D00314 Etidronate disodium
  D00941 Pamidronate disodium
  D00939 Alendronate sodium
  D04486 Ibandronate sodium
  D00942 Risedronate sodium
  D03234 Sodium risedronate hydrate
  D11570 Risedronate sodium monohydrate
  D01968 Zoledronic acid
  D09198 Minodronic acid hydrate
  D03684 Denosumab
  D00105 Estradiol
  D00185 Estriol
  D02217 Raloxifene hydrochloride
  D10606 Raloxifene hydrochloride hydrate
  D03062 Bazedoxifene acetate
  D06078 Teriparatide
  D03358 Teriparatide acetate
  D06546 Teriparatide acetate
  D10885 Abaloparatide
  D11563 Abaloparatide acetate
  D03287 Elcatonin
  D00249 Calcitonin salmon
  D00937 Calcium phosphate, dihydrate, dibasic
  D01518 Alfacalcidol
  D00129 Calcitriol
  D01375 Methenolone acetate
  D10156 Romosozumab
  D00100 Menatetrenone
  D10841 Alendronic acid and colecalciferol
  D04454 Testosterone enanthate and estradiol valerate
  D09187 Estradiol and levonorgestrel
  D01598 Calcium L-aspartate hydrate
  D07578 Eldecalcitol

[Dermatological agent]
DG03243 Atopic dermatitis agent
  D01272 Clobetasol propionate
  D01327 Diflorasone diacetate
  D02032 Betamethasone butyrate propionate
  D01637 Betamethasone dipropionate
  D01764 Diflucortolone valerate
  D00325 Fluocinonide
  D01387 Amcinonide
  D00690 Mometasone furoate
  D01266 Difluprednate
  D01886 Hydrocortisone probutate
  D01357 Betamethasone valerate
  D01825 Fluocinolone acetonide
  D01632 Dexamethasone dipropionate
  D01948 Dexamethasone valerate
  D01434 Deprodone propionate
  D01273 Clobetasone butyrate
  D01619 Hydrocortisone butyrate
  D00983 Triamcinolone acetonide
  D01820 Alclometasone dipropionate
  D00292 Dexamethasone
  D03301 Prednisolone valerate acetate
  D08733 Dexamethasone and glyteer
  D00244 Betamethasone
  D00407 Methylprednisolone
  D00385 Triamcinolone
  D00088 Hydrocortisone
  D00973 Cortisone acetate
  D00975 Dexamethasone sodium phosphate
  D00979 Methylprednisolone acetate
  D01239 Prednisolone sodium succinate
  D00978 Hydrocortisone sodium succinate
  D01122 Ibuprofen piconol
  D01823 Ufenamate
  D01594 Bendazac
  D00107 Tacrolimus
  D00184 Cyclosporine
  D11046 Delgocitinib
  D10308 Baricitinib
  D11048 Upadacitinib hydrate
  D11400 Abrocitinib
  D11314 Difamilast
  D10354 Dupilumab
  D11080 Nemolizumab
  D01192 Olopatadine hydrochloride
  D01324 Mequitazine
  D01773 Oxatomide
  D00664 Cetirizine hydrochloride
  D08118 Levocetirizine dihydrochloride
  D00364 Loratadine
  D00659 Azelastine hydrochloride
  D01478 Ebastine
  D01713 Epinastine hydrochloride
  D00671 Fexofenadine hydrochloride
  D03693 Desloratadine
  D08497 Rupatadine fumarate
  D09570 Bilastine
  D02249 Emedastine difumarate
  D01096 Hydroxyzine pamoate
  D01654 Bepotastine besylate
  D02027 Tranilast
  D01423 Suplatast tosilate
  D08806 Histamine dihydrochloride and human normal immunoglobulin
  D00006 Pyridoxal phosphate hydrate
  D00023 Urea

[Ophthalmic agent]
DG03201 Intraocular pressure lowering agent
  D01008 Apraclonidine hydrochloride
  D02076 Brimonidine tartrate
  D02200 Pilocarpine hydrochloride
  D00524 Carbachol
  D01228 Distigmine bromide
  D02193 Echothiophate iodide
  D00999 Acetylcholine chloride
  D00218 Acetazolamide
  D01196 Acetazolamide sodium
  D00518 Dichlorphenamide
  D00653 Dorzolamide hydrochloride
  D00652 Brinzolamide
  D00655 Methazolamide
  D00378 Timolol
  D00603 Timolol maleate
  D00598 Betaxolol hydrochloride
  D01025 Levobunolol hydrochloride
  D00599 Carteolol hydrochloride
  D01691 Nipradilol
  D01887 Bunazosin hydrochloride
  D00356 Latanoprost
  D01452 Isopropyl unoprostone
  D02724 Bimatoprost
  D01964 Travoprost
  D06274 Tafluprost
  D10441 Latanoprostene bunod
  D10966 Omidenepag isopropyl
  D03648 Dapiprazole hydrochloride
  D11031 Netarsudil mesylate
  D10463 Ripasudil hydrochloride hydrate
  D11558 Netarsudil and latanoprost
  D08493 Dorzolamide hydrochloride and timolol maleate
  D10298 Brimonidine tartrate and timolol maleate
  D10512 Brinzolamide and timolol maleate
  D10854 Brinzolamide and brimonidine tartrate
  D07505 Latanoprost and timolol maleate
  D09815 Travoprost and timolol maleate
  D10569 Tafluprost and timolol maleate
  D10804 Carteolol and latanoprost
  D12437 Ripasudil hydrochloride and brimonidine tartrate
    rug classes for compiling Japanese drug products
